NTF3: pathway-derived functional interactions
Reactome functional interaction network. Organism: Homo sapiens.

- NTF3 acts on [activation, same complex, shared input] GRB2, PIK3CA, PIK3R1, SHC1.
- NTF3 acts on [activation] HRAS, KRAS, MCF2L, NRAS, TIAM1.
- NTF3 is acted on by [activation] IL1RAP, IL1RL1, IL33, IRAK1, IRAK4, MYD88, TRAF6.
- NTF3 is acted on by [expression control] EP300, JUN.
- NTF3 is functionally linked, without direction, to [same complex, same reaction, shared input] NTRK3, SRC.
- NTF3 is functionally linked, without direction, to [same complex, shared input] CSK, NTRK1, NTRK2, PLCG1, SOS1.
- NTF3 is functionally linked, without direction, to [same complex] JAK2.
- NTF3 is functionally linked, without direction, to [same reaction] IRS1.
- NTF3 is inhibited by (-) [inhibition, same complex, shared input] NGFR.